Pathway: lipopolysaccharide biosynthesis
Organism: Pectobacterium atrosepticum (strain SCRI 1043 / ATCC BAA-672) (Erwinia carotovora subsp. atroseptica)

Class: Bacterial outer membrane biogenesis

Member: Bifunctional polymyxin resistance protein ArnA, gene arnA (ECA3144), UniProt Q6D2F1, EC 2.1.2.13, 1.1.1.305
  UDP-alpha-D-glucuronate + NAD(+) = UDP-beta-L-threo-pentopyranos-4-ulose + CO2 + NADH [RHEA:24702]
  UDP-4-amino-4-deoxy-beta-L-arabinose + (6R)-10-formyltetrahydrofolate = UDP-4-deoxy-4-formamido-beta-L-arabinose + (6S)-5,6,7,8-tetrahydrofolate + H(+) [RHEA:24706]
  Evidence for the pathway: by sequence model
Member: UDP-4-amino-4-deoxy-L-arabinose--oxoglutarate aminotransferase, gene arnB (ECA3146), UniProt Q6D2E9, EC 2.6.1.87
  UDP-4-amino-4-deoxy-beta-L-arabinose + 2-oxoglutarate = UDP-beta-L-threo-pentopyranos-4-ulose + L-glutamate [RHEA:24710]
  Cofactors: pyridoxal 5'-phosphate
  Evidence for the pathway: by sequence model
Member: Undecaprenyl-phosphate 4-deoxy-4-formamido-L-arabinose transferase, gene arnC (ECA3145), UniProt Q6D2F0, EC 2.4.2.53
  UDP-4-deoxy-4-formamido-beta-L-arabinose + di-trans,octa-cis-undecaprenyl phosphate = 4-deoxy-4-formamido-alpha-L-arabinopyranosyl di-trans,octa-cis-undecaprenyl phosphate + UDP [RHEA:27722]
  Location: Cell inner membrane; Multi-pass membrane protein
  Evidence for the pathway: by sequence model
Member: Probable 4-deoxy-4-formamido-L-arabinose-phosphoundecaprenol deformylase ArnD, gene arnD (ECA3143), UniProt Q6D2F2, EC 3.5.1.n3
  4-deoxy-4-formamido-alpha-L-arabinopyranosyl di-trans,octa-cis-undecaprenyl phosphate + H2O = 4-amino-4-deoxy-alpha-L-arabinopyranosyl di-trans,octa-cis-undecaprenyl phosphate + formate [RHEA:27734]
  Function: Catalyzes the deformylation of 4-deoxy-4-formamido-L-arabinose-phosphoundecaprenol to 4-amino-4-deoxy-L-arabinose-phosphoundecaprenol. The modified arabinose is attached to lipid A and is required for resistance to polymyxin and cationic antimicrobial peptides.
  Evidence for the pathway: by sequence model
Member: Probable 4-amino-4-deoxy-L-arabinose-phosphoundecaprenol flippase subunit ArnE, gene arnE (ECA3141), UniProt Q6D2F4
  Location: Cell inner membrane; Multi-pass membrane protein
  Function: Translocates 4-amino-4-deoxy-L-arabinose-phosphoundecaprenol (alpha-L-Ara4N-phosphoundecaprenol) from the cytoplasmic to the periplasmic side of the inner membrane.
  Evidence for the pathway: by sequence model
Member: Probable 4-amino-4-deoxy-L-arabinose-phosphoundecaprenol flippase subunit ArnF, gene arnF (ECA3140), UniProt Q6D2F5
  Location: Cell inner membrane; Multi-pass membrane protein
  Function: Translocates 4-amino-4-deoxy-L-arabinose-phosphoundecaprenol (alpha-L-Ara4N-phosphoundecaprenol) from the cytoplasmic to the periplasmic side of the inner membrane.
  Evidence for the pathway: by sequence model
Member: 2-dehydro-3-deoxyphosphooctonate aldolase, gene kdsA (ECA2194), UniProt Q6D547, EC 2.5.1.55
  D-arabinose 5-phosphate + phosphoenolpyruvate + H2O = 3-deoxy-alpha-D-manno-2-octulosonate-8-phosphate + phosphate [RHEA:14053]
  Location: Cytoplasm
  Evidence for the pathway: by sequence model
Member: 3-deoxy-manno-octulosonate cytidylyltransferase, gene kdsB (ECA2554), UniProt Q6D440, EC 2.7.7.38
  3-deoxy-alpha-D-manno-oct-2-ulosonate + CTP = CMP-3-deoxy-beta-D-manno-octulosonate + diphosphate [RHEA:23448]
  Location: Cytoplasm
  Evidence for the pathway: by sequence model
